Organism: Thermosynechococcus vestitus (strain NIES-2133 / IAM M-273 / BP-1)

Sub-pathway: glutathione from L-cysteine and L-glutamate
Step 2 of 2: Glutathione synthetase, gene gshB (tlr0908), UniProt Q8DKF1, EC 6.3.2.3
  gamma-L-glutamyl-L-cysteine + glycine + ATP = glutathione + ADP + phosphate + H(+) [RHEA:13557]
  Cofactors: Mg(2+), Mn(2+)
  Evidence for the pathway: by sequence model

Pathway: glutathione biosynthesis (sulfur metabolism) in Thermosynechococcus vestitus (strain NIES-2133 / IAM M-273 / BP-1).
